Ligand: pazopanib
Type: synthetic organic, approved drug

Targets:
- colony stimulating factor 1 receptor [CSF1R] (inhibitor, inhibition; pIC50 6.8; human; PMID 18620382)
- fibroblast growth factor receptor 1 [FGFR1] (inhibitor, inhibition; pIC50 7.1; human; PMID 18620382)
- fms related receptor tyrosine kinase 1 [FLT1] (inhibitor, inhibition, family selective; pIC50 8.0; human; PMID 18620382)
- fms related receptor tyrosine kinase 4 [FLT4] (inhibitor, inhibition, family selective; pIC50 7.3; human; PMID 18620382)
- kinase insert domain receptor [KDR] (inhibitor, inhibition, family selective; pKd 7.8; human; PMID 22037378)
- kinase insert domain receptor [KDR] (inhibitor, inhibition, family selective; pIC50 7.5; human; PMID 18620382)
- KIT proto-oncogene, receptor tyrosine kinase [KIT] (inhibitor, inhibition; pIC50 6.8; human; PMID 18620382)
- platelet derived growth factor receptor beta [PDGFRB] (inhibitor, inhibition; pIC50 7.1; human; PMID 18620382)